Organism: Verminephrobacter eiseniae (strain EF01-2)

Sub-pathway: pyridoxal 5'-phosphate from pyridoxamine 5'-phosphate
Step 1 of 1: Pyridoxine/pyridoxamine 5'-phosphate oxidase, gene pdxH (Veis_2564), UniProt A1WL02, EC 1.4.3.5
  pyridoxamine 5'-phosphate + O2 + H2O = pyridoxal 5'-phosphate + H2O2 + NH4(+) [RHEA:15817]
  pyridoxine 5'-phosphate + O2 = pyridoxal 5'-phosphate + H2O2 [RHEA:15149]
  Cofactors: FMN
  Function: Catalyzes the oxidation of either pyridoxine 5'-phosphate (PNP) or pyridoxamine 5'-phosphate (PMP) into pyridoxal 5'-phosphate (PLP).
  Evidence for the pathway: by sequence model

Sub-pathway: pyridoxal 5'-phosphate from pyridoxine 5'-phosphate
Step 1 of 1: Pyridoxine/pyridoxamine 5'-phosphate oxidase, gene pdxH (Veis_2564), UniProt A1WL02, EC 1.4.3.5
  pyridoxamine 5'-phosphate + O2 + H2O = pyridoxal 5'-phosphate + H2O2 + NH4(+) [RHEA:15817]
  pyridoxine 5'-phosphate + O2 = pyridoxal 5'-phosphate + H2O2 [RHEA:15149]
  Cofactors: FMN
  Evidence for the pathway: by sequence model

Pathway: pyridoxal 5'-phosphate salvage (cofactor metabolism) in Verminephrobacter eiseniae (strain EF01-2).
